Candidate Homo sapiens genes, from OCR of the figure and alias matching: PRKACB, PRKACA, GAPT, PRKAR2B, PRKAR1A, PRKACG, PRKAR1B, SLC25A10, PRKAR2A

Caption: The signaling function and intracellular location of the Gap1 amino acid transceptor upon resupply of an amino acid to nitrogen-starved cells. A: When faced with nitrogen deprivation, yeast cells enter into a quiescent, resting phase, known as stationary phase. Under these conditions, PKA has low activity and cellular characteristics correlated with fermentative growth are down-regulated, whereas stationary-phase characteristics are up-regulated. The amino acid transceptor Gap1 is stabilized at the plasma membrane. Addition of amino acids to nitrogen-depleted cells causes rapid activation of PKA, which helps preparing the cells for both the resumption of fermentative growth and the down-regulation of stationary-phase characteristics. Amino acid-induced activation of PKA was shown to be mediated by the receptor function of Gap1. Deciphering the downstream signaling pathway connecting the amino acid transceptor to PKA, requires further research. Amino acid uptake by Gap1 also results in its ubiquitination, endocytic internalization, and targeting to the vacuolar degradation pathway. The rapid, nitrogen-induced down-regulation of Gap1 may have evolved as an additional regulatory mechanism, safeguarding the cell against the detrimental effects of overstimulation of the PKA pathway. B: The fate of Gap1-GFP is shown as a function of the external nitrogen supply. Under conditions of nitrogen depletion (24 hours), Gap1-GFP is localized at the plasma membrane and in the vacuolar lumen. Addition of 5 mM l-citrulline as sole nitrogen source for 60 minutes results in delocalization of Gap1-GFP from the plasma membrane to intracellular vesicles and especially to the vacuole/lysosome. The cells were simultaneously co-stained with the lipophylic dye FM4-64, which after endocytosis, locates at the vacuolar limiting membrane.
Paper: From transporter to transceptor: Signaling from transporters provokes re-evaluation of complex trafficking and regulatory controls. Johan Kriel, et al. Bioessays. 2011 Nov;33(11):870-879. PMC3258547, F2
Pathway figure: The signaling function and intracellular location of the Gap1 amino acid transceptor upon resupply of an amino acid to nitrogen-starved cells
